An enzyme

Reaction:
* L-gulono-1,4-lactone + NADP+ = D-glucurono-3,6-lactone + NADPH + H+

Reactions in KEGG:
* L-Gulono-1,4-lactone + NADP+ <=> D-Glucuronolactone + NADPH + H+ (R03183)

Substrates:
* L-gulono-1,4-lactone; NADP+

Products:
* D-glucurono-3,6-lactone; NADPH; H+

Pathways:
* Ascorbate and aldarate metabolism (map00053)
* Metabolic pathways (map01100)

This enzyme is glucuronolactone reductase.
EC 1.1.1.20
Class: Oxidoreductases > Acting on the CH-OH group of donors > With NAD+ or NADP+ as acceptor
Systematic name: L-gulono-1,4-lactone:NADP+ 1-oxidoreductase
Also called: GRase; gulonolactone dehydrogenase

History:
* EC 1.1.1.20 created 1961

References:
* Suzuki K et al. Conversion of L-gulonolactone to L-ascorbic acid; properties of the microsomal enzyme in rat liver. J Biochem (Tokyo) 48:313-315 (1960)
